8-ethoxy-2-(4-fluorophenyl)-3-nitro-2H-chromene
Mus musculus, Comparative Toxicogenomics Database, MeSH C557120

8-ethoxy-2-(4-fluorophenyl)-3-nitro-2H-chromene results in increased phosphorylation of protein:
- Akt1 (PMID 30125547)

8-ethoxy-2-(4-fluorophenyl)-3-nitro-2H-chromene results in decreased phosphorylation of protein:
- Gsk3b (PMID 30125547)

8-ethoxy-2-(4-fluorophenyl)-3-nitro-2H-chromene results in decreased expression of protein:
- Zeb1 (PMID 30125547)

Interactions in context:
- 8-ethoxy-2-(4-fluorophenyl)-3-nitro-2H-chromene results in decreased expression of and results in decreased activity of MMP9 protein (PMID 30125547)
